EC 2.7.11.2: [pyruvate dehydrogenase (acetyl-transferring)] kinase (BRENDA) (part 7 of 7)

Protein in Ascaris suum: O02623 [Chen 1998, Chen 1999]
Natural substrates and products in Ascaris suum: ATP + [pyruvate dehydrogenase (lipoamide)] => ADP + [pyruvate dehydrogenase (lipoamide)] phosphate (catalyzes inactivation through phosphorylation of pyruvate dehydrogenase complex EC 1.2.4.1) [Chen 1998, Chen 1999]
Substrates and products in Ascaris suum: ATP + [pyruvate dehydrogenase (lipoamide)] => ADP + [pyruvate dehydrogenase (lipoamide)] phosphate [Chen 1998, Chen 1999]; no autophosphorylation [Chen 1998, Chen 1999]
Cofactors in Ascaris suum: ATP (dependent on) [Chen 1998, Chen 1999]
Metals and ions in Ascaris suum: Mg2+ (requirement) [Chen 1998]; Mg2+ (actual substrate: MgATP2-) [Chen 1998]; Mg2+ [Chen 1999]
Activators (+) in Ascaris suum: acetyl-CoA (kinase bound to transacetylase core) [Chen 1998, Chen 1999]; acetyl-CoA (synergism with NADH) [Chen 1998, Chen 1999]; dihydrolipoyl transacetylase (pyruvate dehydrogenase-complex transacetylase core) [Chen 1998, Chen 1999]; NADH (kinase bound to transacetylase core) [Chen 1998, Chen 1999]; NADH (synergism with acetyl-CoA) [Chen 1998, Chen 1999]
Inhibitors (-) in Ascaris suum: Trypsin [Chen 1999]
Specific activity in Ascaris suum: 0.92 µmol/min/mg (purified recombinant enzyme, in presence of NADH and acetyl-CoA) [Chen 1999]
Localisation in Ascaris suum: mitochondrion (enzyme contains a 18-amino acid mitochondrial import signal sequence) [Chen 1998]
Source tissue in Ascaris suum: muscle (adult) [Chen 1998]; muscle [Chen 1999]
Subunits in Ascaris suum: dimer (2 * 43000-43470, mature protein, SDS-PAGE and DNA sequence determination) [Chen 1998]; dimer [Chen 1999]
Molecular weight in Ascaris suum: 80000 Da (about, recombinant enzyme, gel filtration) [Chen 1998]
pH optimum in Ascaris suum: 7.4 (assay at) [Chen 1998, Chen 1999]
Temperature optimum in Ascaris suum: 30 °C (assay at) [Chen 1998]; 37 °C (assay at) [Chen 1999]
pI in Ascaris suum: 5.9 (mature protein) [Chen 1998]
Cloning in Ascaris suum: DNA sequence determination and analysis [Chen 1998]; functional expression in Escherichia coli strain BL21(DE3) as His-tagged protein [Chen 1998, Chen 1999]
Purification in Ascaris suum: recombinant from Escherichia coli as His-tagged protein to homogeneity [Chen 1998, Chen 1999]

Protein in Caenorhabditis elegans: studied in [Chen 1999]
Natural substrates and products in Caenorhabditis elegans: ATP + [pyruvate dehydrogenase (lipoamide)] => ADP + [pyruvate dehydrogenase (lipoamide)] phosphate (catalyzes inactivation through phosphorylation of pyruvate dehydrogenase complex EC 1.2.4.1) [Chen 1999]
Substrates and products in Caenorhabditis elegans: ATP + [pyruvate dehydrogenase (lipoamide)] => ADP + [pyruvate dehydrogenase (lipoamide)] phosphate [Chen 1999]; no autophosphorylation [Chen 1999]
Cofactors in Caenorhabditis elegans: ATP (dependent on) [Chen 1999]
Metals and ions in Caenorhabditis elegans: Mg2+ [Chen 1999]
Activators (+) in Caenorhabditis elegans: acetyl-CoA (kinase bound to transacetylase core) [Chen 1999]; acetyl-CoA (synergism with NADH) [Chen 1999]; dihydrolipoyl transacetylase (pyruvate dehydrogenase-complex transacetylase core) [Chen 1999]; NADH (kinase bound to transacetylase core) [Chen 1999]; NADH (synergism with acetyl-CoA) [Chen 1999]
Inhibitors (-) in Caenorhabditis elegans: Trypsin [Chen 1999]
Specific activity in Caenorhabditis elegans: 0.74 µmol/min/mg (purified recombinant enzyme, in presence of NADH and acetyl-CoA) [Chen 1999]
Variants in Caenorhabditis elegans: construction of truncated enzyme forms, the N-terminally truncated form, residues 284-402, is catalytically inactive, the C-terminally reduced form, residues 1-334, shows reduced activity [Chen 1999]
Subunits in Caenorhabditis elegans: dimer (2 * 45000, recombinant wild-type, SDS-PAGE) [Chen 1999]
Molecular weight in Caenorhabditis elegans: 45000 Da (2 * 45000, recombinant wild-type, SDS-PAGE) [Chen 1999]; 76000 Da (recombinant wild-type, gel filtration) [Chen 1999]
pH optimum in Caenorhabditis elegans: 7.4 (assay at) [Chen 1999]
Temperature optimum in Caenorhabditis elegans: 37 °C (assay at) [Chen 1999]
Cloning in Caenorhabditis elegans: expression of truncated enzyme forms, comprising residues 284-402 and 1-334, respectively, as maltose-binding-protein fusion proteins in Escherichia coli JM109 [Chen 1999]; functional expression in Escherichia coli as His-tagged protein [Chen 1999]
Purification in Caenorhabditis elegans: recombinant wild-type and truncated form from Escherichia coli as His-tagged and maltose-binding fusion protein, respectively, to homogeneity [Chen 1999]

Protein in Xenopus laevis: female frogs [Terazawa 2005]
Natural substrates and products in Xenopus laevis: ATP + pyruvate dehydrogenase -> ADP + phosphorylated pyruvate dehydrogenase (enzyme has an important role in control of glucose homeostasis) [Terazawa 2005]
Substrates and products in Xenopus laevis: ATP + pyruvate dehydrogenase -> ADP + phosphorylated pyruvate dehydrogenase (phosphorylation of 3 serine residues in the pyruvate dehydrogenase domain of the pyruvate dehydrogenase complex) [Terazawa 2005]
Cofactors in Xenopus laevis: ATP [Terazawa 2005]
Localisation in Xenopus laevis: mitochondrion [Terazawa 2005]
Source tissue in Xenopus laevis: egg [Terazawa 2005]; heart [Terazawa 2005]; kidney [Terazawa 2005]; liver [Terazawa 2005]; lung [Terazawa 2005]; differential tissue-specific expression of isozymes, distribution overview [Terazawa 2005]; oocyte (oocyte-specific PDK isoform) [Terazawa 2005]; skin [Terazawa 2005]; spleen [Terazawa 2005]; testis [Terazawa 2005]
Cloning in Xenopus laevis: DNA sequence determination and analysis of different isozymes, phylogenetic analysis, expression analysis of different isozymes [Terazawa 2005]
Names used in Xenopus laevis: enzyme belongs to the PDK family [Terazawa 2005]; PDK [Terazawa 2005]; pyruvate dehydrogenase kinase [Terazawa 2005]

Protein in Pisum sativum: var. Alaskan Marvel [Schuller 1990]
Natural substrates and products in Pisum sativum: ATP + [pyruvate dehydrogenase (lipoamide)] => ADP + [pyruvate dehydrogenase (lipoamide)] phosphate (catalyzes inactivation through phosphorylation of pyruvate dehydrogenase complex EC 1.2.4.1) [Schuller 1990]; ATP + [pyruvate dehydrogenase (lipoamide)] => ADP + [pyruvate dehydrogenase (lipoamide)] phosphate (involved in regulation of mitochondrial pyruvate dehydrogenase complex) [Schuller 1990]
Substrates and products in Pisum sativum: ATP + [pyruvate dehydrogenase (lipoamide)] => ADP + [pyruvate dehydrogenase (lipoamide)] phosphate [Schuller 1990]
Cofactors in Pisum sativum: ATP (dependent on) [Schuller 1990]
Metals and ions in Pisum sativum: Mg2+ (requirement) [Schuller 1990]
Inhibitors (-) in Pisum sativum: ADP (competitive to ATP; inhibition only together with pyruvate, kinetics; synergism with pyruvate) [Schuller 1990]; pyruvate (dead-end inhibitor; kinetics; noncompetitive to ATP; synergism with ADP) [Schuller 1990]; thiamine diphosphate (in the presence of pyruvate) [Schuller 1990]
Ki in Pisum sativum: 0.21 mM for ADP (pH 7.5, 25°C) [Schuller 1990]; 0.325 mM for pyruvate (pH 7.5, 25°C) [Schuller 1990]
KM in Pisum sativum: 0.02 mM for ATP (pH 7.5, 25°C) [Schuller 1990]; 0.026 mM for ATP [Schuller 1990]
Localisation in Pisum sativum: mitochondrion [Schuller 1990]
Source tissue in Pisum sativum: leaf (green leaf tissue) [Schuller 1990]; seedling [Schuller 1990]
pH optimum in Pisum sativum: 7.5 (assay at) [Schuller 1990]
Temperature optimum in Pisum sativum: 25 °C (assay at) [Schuller 1990]

Protein in Brassica napus: PDK (Q3LTL2) (multi-copy gene BnPDK1) [Li 2011]
Function in Brassica napus: metabolism (mitochondrial pyruvate dehydrogenase complex, a key multienzyme system catalyzing the irreversible conversion of pyruvate to acetyl-CoA and NADH with CO2 as a byproduct, is regulated through inactivation by pyruvate dehydrogenase kinase phosphorylation and reactivation by phospho-PDH phosphatase dephosphorylation) [Li 2011]; physiological function (pyruvate dehydrogenase kinase is a negative regulator of the mitochondrial pyruvate dehydrogenase complex, which plays a key role in intermediary metabolism) [Li 2011]
Localisation in Brassica napus: mitochondrion [Li 2011]
Source tissue in Brassica napus: flower bud [Li 2011]; leaf [Li 2011]; BnPDK1 gene is ubiquitously expressed in almost all the tissues tested, having the highest expression in the stamen and the young silique [Li 2011]; root [Li 2011]; seed [Li 2011]; silique [Li 2011]; stamen [Li 2011]; stem [Li 2011]
Variants in Brassica napus: overexpression of BnPDK1 in transgenic Arabidopsis thaliana lines repress the pyruvate dehydrogenase complex activity, and results in the decrease of seed oil content and leaf photosynthesis [Li 2011]
Subunits in Brassica napus: x * 42000, about, sequence calculation [Li 2011]
Molecular weight in Brassica napus: 42000 Da (x * 42000, about, sequence calculation) [Li 2011]
Cloning in Brassica napus: PDK1, cloned from Brassica cDNA library, DNA and amino acid sequence determination and analysis, BnPDK1 is a multi-copy gene, phylogenetic analysis [Li 2011]
Names used in Brassica napus: PDK [Li 2011]; pyruvate dehydrogenase kinase [Li 2011]

Protein in Rhinolophus ferrumequinum: PDK4 (Q1KMR4) (mitochondrial precursor; isozyme PDK4) [Chen 2007]
Localisation in Rhinolophus ferrumequinum: mitochondrion [Chen 2007]
Source tissue in Rhinolophus ferrumequinum: brain (low expression level of PDK4) [Chen 2007]; heart [Chen 2007]; liver (low expression level of PDK4) [Chen 2007]; quantitative PDK4 tissue expression analysis [Chen 2007]; skeletal muscle [Chen 2007]; white adipose tissue [Chen 2007]
Cloning in Rhinolophus ferrumequinum: isozyme PDK4, DNA and amino acid sequence determination and analysis, expression analysis [Chen 2007]
Names used in Rhinolophus ferrumequinum: PDK [Chen 2007]; pyruvate dehydrogenase kinase [Chen 2007]

Protein in Fusarium graminearum: I1RE83 [Gao 2016]
Natural substrates and products in Fusarium graminearum: ATP + [pyruvate dehydrogenase (acetyl-transferring)] -> ADP + [pyruvate dehydrogenase (acetyl-transferring)] phosphate [Gao 2016]
Function in Fusarium graminearum: malfunction (enzyme deletion leads to growth retardation, failure in perithecia and conidia production, and increase in pigment formation as well as enhanced sensitivity to osmotic stress and cell membrane-damaging agent. The deletion of the enzyme also prohibits the production of deoxynivalenol and pathogenicity of Fusarium graminearum) [Gao 2016]; physiological function (the enzyme is essential for the repression of pyruvate dehydrogenase activity and morphogenesis of Fusarium graminearum) [Gao 2016]
Localisation in Fusarium graminearum: mitochondrion [Gao 2016]
Source tissue in Fusarium graminearum: mycelium [Gao 2016]
Names used in Fusarium graminearum: PDK1 [Gao 2016]; PKP1 [Gao 2016]; pyruvate dehydrogenase kinase [Gao 2016]

Protein in Saccharomyces cerevisiae: gene YIL042c [Krause-Buchholz 2006]
Natural substrates and products in Saccharomyces cerevisiae: ATP + Pda1p subunit -> ADP + phosphorylated Pda1p subunit (the enzyme is the kinase of the Saccharomyces cerevisiae pyruvate dehydrogenase complex, which negatively regulates the complex by reversible phosphorylation of its Pda1p subunit, overview) [Krause-Buchholz 2006]
Cofactors in Saccharomyces cerevisiae: ATP [Krause-Buchholz 2006]
Specific activity in Saccharomyces cerevisiae: pyruvate dehydrogenase complex activities of wild-type and recombinant strains [Krause-Buchholz 2006]
Localisation in Saccharomyces cerevisiae: mitochondrion [Krause-Buchholz 2006]
Subunits in Saccharomyces cerevisiae: the molecular organization of PDH is influenced by Yil042cp, encoding the enzyme, which is the kinase of the Saccharomyces cerevisiae pyruvate dehydrogenase complex, epitope tagging, overview [Krause-Buchholz 2006]
Cloning in Saccharomyces cerevisiae: gene YIL042c, overexpression of c-Myc-tagged or HA-tagged enzyme in strain BY4741 [Krause-Buchholz 2006]
Purification in Saccharomyces cerevisiae: recombinant c-Myc-tagged or HA-tagged enzyme from strain BY4741 mitochondria by tandem affinity chromatography [Krause-Buchholz 2006]

Protein in Oryctolagus cuniculus: studied in [Harris 1982]
Natural substrates and products in Oryctolagus cuniculus: ATP + [pyruvate dehydrogenase (lipoamide)] => ADP + [pyruvate dehydrogenase (lipoamide)] phosphate (catalyzes inactivation through phosphorylation of pyruvate dehydrogenase complex EC 1.2.4.1) [Harris 1982]
Substrates and products in Oryctolagus cuniculus: ATP + [pyruvate dehydrogenase (lipoamide)] => ADP + [pyruvate dehydrogenase (lipoamide)] phosphate [Harris 1982]
Cofactors in Oryctolagus cuniculus: ATP (dependent on) [Harris 1982]
Inhibitors (-) in Oryctolagus cuniculus: 2-Chloroisohexanoate (weak) [Harris 1982]
Source tissue in Oryctolagus cuniculus: liver [Harris 1982]
Temperature optimum in Oryctolagus cuniculus: 37 °C (assay at) [Harris 1982]

Protein in Xenopus tropicalis: pdk3 (A9ULF7), pdk4 (Q6DFQ9) (pdk3 (A9ULF7): isozyme PDK3; pdk4 (Q6DFQ9): isozyme PDK4) [Tokmakov 2012]
Function in Xenopus tropicalis: three-dimensional structures of the two isozymes PDK3 and PDK4 by homology modeling based on the crystal structures of mammalian PDKs, overview. Important structural differences modify the accessibility of the nucleotide binding site in the two isozymes, molecular dynamics and sequence/structure comparisons [Tokmakov 2012]
Subunits in Xenopus tropicalis: structure analysis and comparison,, overview [Tokmakov 2012]
Names used in Xenopus tropicalis: PDK3 [Tokmakov 2012]; PDK4 [Tokmakov 2012]; pyruvate dehydrogenase kinase [Tokmakov 2012]

Protein in Zea mays: at least 2 isozymes [Roche 2001]
Natural substrates and products in Zea mays: ATP + [pyruvate dehydrogenase (lipoamide)] => ADP + [pyruvate dehydrogenase (lipoamide)] phosphate [Roche 2001]

Protein in Mus musculus C57BL/6: C75BL/6 mice [Savkur 2005]
Natural substrates and products in Mus musculus C57BL/6: regulation of pyruvate dehydrogenase kinase expression by the farnesoid X receptor, mechanism [Savkur 2005]

Protein in Saccharomyces cerevisiae BY4741: gene YIL042c [Krause-Buchholz 2006]
Natural substrates and products in Saccharomyces cerevisiae BY4741: ATP + Pda1p subunit -> ADP + phosphorylated Pda1p subunit (the enzyme is the kinase of the Saccharomyces cerevisiae pyruvate dehydrogenase complex, which negatively regulates the complex by reversible phosphorylation of its Pda1p subunit, overview) [Krause-Buchholz 2006]

Protein in Fusarium graminearum PH-1: I1RE83 [Gao 2016]
Natural substrates and products in Fusarium graminearum PH-1: ATP + [pyruvate dehydrogenase (acetyl-transferring)] -> ADP + [pyruvate dehydrogenase (acetyl-transferring)] phosphate [Gao 2016]

Protein in Rattus norvegicus Fawn-Hooded: studied in [Piao 2013]

References:
[Harris 1982] Harris, R.A.; Paxton, R.; DePaoli-Roach, A. Inhibition of branched chain alpha-ketoacid dehydrogenase kinase activity by alpha-chloroisocaproate (1982), J. Biol. Chem., 257, 13915-13918.
[Schuller 1990] Schuller, K.A.; Randall, D.D. Mechanism of pyruvate inhibition of plant pyruvate dehydrogenase kinase and synergism with ADP (1990), Arch. Biochem. Biophys., 278, 211-216.
[Chen 1998] Chen, W.; Huang, X.; Komuniecki, P.R.; Komuniecki, R. Molecular cloning, functional expression, and characterization of pyruvate dehydrogenase kinase from anaerobic muscle of the parasitic nematode Ascaris suum (1998), Arch. Biochem. Biophys., 353, 181-189.
[Chen 1999] Chen, W.; Komuniecki, P.R.; Komuniecki, R. Nematode pyruvate dehydrogenase kinases: role of the C-terminus in binding to the dihydrolipoyl transacetylase core of the pyruvate dehydrogenase complex (1999), Biochem. J., 339, 103-109.
[Roche 2001] Roche, T.E.; Baker, J.C.; Yan, X.; Hiromasa, Y.; Gong, X.; Peng, T.; Dong, J.; Turkan, A.; Kasten, S.A. Distinct regulatory properties of pyruvate dehydrogenase kinase and phosphatase isoforms (2001), Prog. Nucleic Acid Res. Mol. Biol., 70, 33-75.
[Savkur 2005] Savkur, R.S.; Bramlett, K.S.; Michael, L.F.; Burris, T.P. Regulation of pyruvate dehydrogenase kinase expression by the farnesoid X receptor (2005), Biochem. Biophys. Res. Commun., 329, 391-396.
[Terazawa 2005] Terazawa, Y.; Tokmakov, A.A.; Shirouzu, M.; Yokoyama, S. Molecular cloning and expression analysis of PDK family genes in Xenopus laevis reveal oocyte-specific PDK isoform (2005), Biochem. Biophys. Res. Commun., 338, 1798-1804.
[Chen 2007] Chen, J.; Sun, M.; Liang, B.; Xu, A.; Zhang, S.; Wu, D. Cloning and expression of PDK4, FOXO1A and DYRK1A from the hibernating greater horseshoe bat (Rhinolophus ferrumequinum) (2007), Comp. Biochem. Physiol. B, 146B, 166-171.
[Krause-Buchholz 2006] Krause-Buchholz, U.; Gey, U.; Wuenschmann, J.; Becker, S.; Roedel, G. YIL042c and YOR090c encode the kinase and phosphatase of the Saccharomyces cerevisiae pyruvate dehydrogenase complex (2006), FEBS Lett., 580, 2553-2560.
[Piao 2013] Piao, L.; Sidhu, V.K.; Fang, Y.H.; Ryan, J.J.; Parikh, K.S.; Hong, Z.; Toth, P.T.; Morrow, E.; Kutty, S.; Lopaschuk, G.D.; Archer, S.L. FOXO1-mediated upregulation of pyruvate dehydrogenase kinase-4 (PDK4) decreases glucose oxidation and impairs right ventricular function in pulmonary hypertension: therapeutic benefits of dichloroacetate (2013), J. Mol. Med., 91, 333-346.
[Tokmakov 2012] Tokmakov, A.A. Comparative homology modeling of pyruvate dehydrogenase kinase isozymes from Xenopus tropicalis reveals structural basis for their subfunctionalization (2012), J. Mol. Model., 18, 2567-2576.
[Li 2011] Li, R.J.; Hu, Z.Y.; Zhang, H.S.; Zhan, G.M.; Wang, H.Z.; Hua, W. Cloning and functions analysis of a pyruvate dehydrogenase kinase in Brassica napus (2011), Plant Cell Rep., 30, 1533-1540.
[Gao 2016] Gao, T.; Chen, J.; Shi, Z. Fusarium graminearum pyruvate dehydrogenase kinase 1 (FgPDK1) is critical for conidiation, mycelium growth, and pathogenicity (2016), PLoS ONE, 11, e0158077.